Candidate Homo sapiens genes, from OCR of the figure and alias matching: GLS, MIR1256, USP5, CTNNB1, IGF2

Caption: Regulation of cancer glutaminolysis pathways through circRNAs. (a) circRNA homologous to E6AP C terminus (HECT) domain E3 ubiquitin protein ligase 1 (circHECTD1) sponges miR-1256, leading to the stabilization of ubiquitin specific peptidase 5 (USP5) and inducing the activation of Wnt/β-catenin signaling and c-Myc signaling; interestingly, USP5 impacts the activation of glutaminolysis, leading to an increase in ASCT2 and GLS expression and, consequently, increased glutamine, glutamate and α-kG levels. (b) circRNA 3-hydroxy-3-methylglutaryl-CoA synthase 1 (circHMGCS1) inhibits miR-503-5p and has an impact on the stabilization of insulin-like growth factor 2 (IGF2), increasing the activation of phosphatidylinositol 3-kinase (PI3K-Akt) signaling activity. circHMGCS1 increases GLS levels, activating the glutaminolysis pathway and glutamine uptake. The question mark (?) indicates unknown mechanisms.
Paper: Non-Coding RNAs as Key Regulators of Glutaminolysis in Cancer. Yunuen Ortiz-Pedraza, et al. Int J Mol Sci. 2020 Apr;21(8):2872. PMC7216265, F4
Pathway figure: Cancer glutaminolysis pathways through circRNAs
